Curated chemical-gene interactions, Comparative Toxicogenomics Database
Organism: Danio rerio

Interactions in context:
- [fluoranthene co-treated with chrysene co-treated with the compound co-treated with acenaphthene co-treated with phenanthrene co-treated with fluorene co-treated with 2-methylnaphthalene] results in increased expression of CYP1A protein (PMID 29630969)
- [pyrene co-treated with fluoranthene co-treated with retene co-treated with benz(a)anthracene co-treated with chrysene co-treated with the compound co-treated with acenaphthene co-treated with phenanthrene co-treated with fluorene] results in increased expression of CYP1A protein (PMID 29630969)
- the compound promotes the reaction [[K-12 lipopolysaccharide co-treated with Cuprizone] results in increased expression of NOS2A mRNA] (PMID 30661753)

Effects on cell and tissue processes:
- [the compound affects larval behavior] which affects chemosensory behavior (PMID 29094189)
- [pyrene co-treated with fluoranthene co-treated with retene co-treated with benz(a)anthracene co-treated with chrysene co-treated with the compound co-treated with acenaphthene co-treated with phenanthrene co-treated with fluorene] results in decreased habituation (PMID 29630969)
- the compound affects larval behavior (PMID 29094189)
- [the compound affects larval behavior] which affects optomotor response (PMID 29094189)
- [[fluoranthene co-treated with chrysene co-treated with the compound co-treated with acenaphthene co-treated with phenanthrene co-treated with fluorene co-treated with 2-methylnaphthalene] affects response to light stimulus] which affects motor behavior (PMID 29630969)
- [the compound affects response to light stimulus] which affects motor behavior (PMID 29630969)
- [[pyrene co-treated with fluoranthene co-treated with retene co-treated with benz(a)anthracene co-treated with chrysene co-treated with the compound co-treated with acenaphthene co-treated with phenanthrene co-treated with fluorene] affects response to light stimulus] which affects motor behavior (PMID 29630969)
- [pyrene co-treated with fluoranthene co-treated with retene co-treated with benz(a)anthracene co-treated with chrysene co-treated with the compound co-treated with acenaphthene co-treated with phenanthrene co-treated with fluorene] affects notochord development, in Notochord (PMID 29630969)
- [fluoranthene co-treated with chrysene co-treated with the compound co-treated with acenaphthene co-treated with phenanthrene co-treated with fluorene co-treated with 2-methylnaphthalene] affects response to light stimulus (PMID 29630969)
- the compound affects response to light stimulus (PMID 29630969)
- [pyrene co-treated with fluoranthene co-treated with retene co-treated with benz(a)anthracene co-treated with chrysene co-treated with the compound co-treated with acenaphthene co-treated with phenanthrene co-treated with fluorene] affects response to light stimulus (PMID 29630969)

Compound: naphthalene (MeSH C031721)
